Slc27a2 (MGI:MGI:1347099)
Organism: Mus musculus
Type: Gene Ontology causal activity model

Annotated activities:
- Slc27a2 has fatty acid transmembrane transporter activity [direct assay: PMID 9671728]
- Slc27a2 has long-chain fatty acid-CoA ligase activity [author statement supported by traceable reference: PMID 15464426]
- Slc27a2 acts causally upstream of or within very long-chain fatty acid catabolic process [mutant phenotype: PMID 12719378]
- Slc27a2 acts causally upstream of or within very long-chain fatty acid metabolic process [direct assay: PMID 12048192]
- Slc27a2 acts causally upstream of or within fatty acid transport [direct assay: PMID 9271215]
- Slc27a2 acts causally upstream of or within long-chain fatty acid metabolic process [direct assay: PMID 12048192]
- Slc27a2 has very long-chain fatty acid-CoA ligase activity; occurs in liver [mutant phenotype: PMID 12719378]
- Slc27a2 has very long-chain fatty acid-CoA ligase activity [direct assay: PMID 12048192]
Other statements:
- Slc27a2 (located in endoplasmic reticulum (part of liver)) [direct assay: PMID 12048192]
- Slc27a2 (located in endoplasmic reticulum) [author statement supported by traceable reference: PMID 15464426]
- Slc27a2 (located in mitochondrion (part of brain)) [high throughput direct assay: PMID 14651853]
- Slc27a2 (located in mitochondrion (part of heart)) [high throughput direct assay: PMID 14651853]
- Slc27a2 (located in mitochondrion (part of liver)) [high throughput direct assay: PMID 14651853]
- Slc27a2 (located in mitochondrion (part of metanephros)) [high throughput direct assay: PMID 14651853]
- Slc27a2 (located in peroxisome (part of liver)) [mutant phenotype: PMID 12719378]
- Slc27a2 (located in peroxisome) [author statement supported by traceable reference: PMID 15464426]